Regulon: Rex regulon
Species: Clostridium perfringens ATCC 13124
Database: RegPrecise 3
Biological process: Energy metabolism
Effector: NADH
Regulator family: Rex
Regulator locus tag: CPF_2586
Regulog: Rex - Clostridia-1
Regulator type: Transcription factor
Regulation mode: repressor
Size: 15 genes in 8 operons
Method: comparative genomics reconstruction; positions are relative to the first gene's start codon

Regulated operons:
- thlA. Sites: TTGTTTAAAATTTAACAA at -115 (score 5.6); TTGATAAATTTTTACCTA at -35 (score 4.7). Genes: thlA (CPF_2460): Acetyl-CoA acetyltransferase (EC 2.3.1.9).
- ptb-buk. Sites: GTGTTTAAAATTTAACAA at -190 (score 5.2); TTGTTATAAATTTAACAA at -43 (score 5.7). Genes: ptb (CPF_2657): Phosphate butyryltransferase (EC 2.3.1.19); buk (CPF_2656): Butyrate kinase (EC 2.7.2.7).
- crt-bcd-etfB-etfA-hbd. Site: TTGTTACAAAATTAACAA at -124 (score 5.5). Genes: crt (CPF_2585): 3-hydroxybutyryl-CoA dehydratase (EC 4.2.1.55); bcd (CPF_2584): Butyryl-CoA dehydrogenase (EC 1.3.99.2); etfB (CPF_2583): Electron transfer flavoprotein, beta subunit; etfA (CPF_2582): Electron transfer flavoprotein, alpha subunit; hbd (CPF_2581): 3-hydroxybutyryl-CoA dehydrogenase (EC 1.1.1.157).
- noxE. Site: TAGATAAAAATTTAACAA at -60 (score 5.6). Genes: noxE (CPF_0728): NADH oxidase (EC 1.6.99.3).
- adhE. Sites: TTGATAAAAAAATCACAA at -286 (score 5.2); TAGTTAAAAAAATAACGA at -266 (score 5.2). Genes: adhE (CPF_2855): Alcohol dehydrogenase (EC 1.1.1.1), Fe-dependent; Acetaldehyde dehydrogenase (EC 1.2.1.10).
- narK. Site: GAGTTAAAAAATTAACAA at -44 (score 5.4). Genes: narK (CPF_2556): Nitrate/nitrite antiporter.
- narA-narB-narD. Site: ATGATAAATTTTTAACAA at -47 (score 5.5). Genes: narA (CPF_2052): Nitrate reductase, catalytic subunit; narB (CPF_2051): Nitrate reductase, electron transfer subunit; narD (CPF_2050): Nitrate reductase, NAD/FAD binding subunit.
- ldh. Site: TTGTTATATAATTAACTT at -64 (score 5.1). Genes: ldh (CPF_0098): L-lactate dehydrogenase (EC 1.1.1.27).
